Pathway: poly-(R)-3-hydroxybutanoate biosynthesis
Organism: Cupriavidus necator (strain ATCC 17699 / DSM 428 / KCTC 22496 / NCIMB 10442 / H16 / Stanier 337) (Ralstonia eutropha)

Class: Biopolymer metabolism

Member: Acetyl-CoA acetyltransferase, gene phaA (H16_A1438), UniProt P14611, EC 2.3.1.9
  2 acetyl-CoA = acetoacetyl-CoA + CoA [RHEA:21036] PMID:25152395, PMID:4198758
  Regulation: The condensation reaction is inhibited by free CoA. The cleavage reaction is characterized by substrate inhibition by acetoacetyl-CoA, which is partially relieved by free CoA.
  Location: Cytoplasm
  Evidence for the pathway: experimental (PMID:2670936, PMID:4198758)
Member: Acetoacetyl-CoA reductase, gene phaB (H16_A1439), UniProt P14697, EC 1.1.1.36
  a (3R)-3-hydroxyacyl-CoA + NADP(+) = a 3-oxoacyl-CoA + NADPH + H(+) [RHEA:22256]
  (3R)-3-hydroxybutanoyl-CoA + NADP(+) = acetoacetyl-CoA + NADPH + H(+) [RHEA:45796]
  Location: Cytoplasm
  Function: Catalyzes the chiral reduction of acetoacetyl-CoA to (R)-3-hydroxybutyryl-CoA. Is involved in the biosynthesis of polyhydroxybutyrate (PHB), which is accumulated as an intracellular energy reserve material when cells grow under conditions of nutrient limitation.
  Evidence for the pathway: experimental (PMID:23913421, PMID:2670936)
Member: Poly(3-hydroxyalkanoate) polymerase subunit PhaC, gene phaC (H16_A1437), UniProt P23608, EC 2.3.1.-
  (3R)-3-hydroxybutanoyl-CoA + [(3R)-hydroxybutanoate](n) = [(3R)-hydroxybutanoate](n+1) + CoA [RHEA:15405]
  Location: Cytoplasm
  Evidence for the pathway: experimental (PMID:2670936)
